PRR16
Type: protein
Organism: Homo sapiens
Identifier: Q569H4
Protein name: Protein Largen

Curated causal relations that act on it:
1. SMURF1 (E3 ubiquitin-protein ligase SMURF1) acts, with unknown effect, on PRR16 by ubiquitination.
  Evidence (PMID 20804422; in vitro): Recombinant proteins were used to profile substrate ubiquitination by the Smurf1 ubiquitin ligase on a global scale using protein microarrays. T Proteins ubiquitinated on the protein microarray were confirmed as potential substrates of the Smurf1 activity using an off chip in vitro ubiquitination assay.